Biosynthesis of baumannoferrin A, baumannoferrin B in Acinetobacter baumannii AYE

Organism: Acinetobacter baumannii AYE (NCBI taxon 509173)
Biosynthetic class: other
Locus: CU459141.1, positions 2048827-2064050
Annotation: completeness unknown, quality questionable.

Compounds
- baumannoferrin A: C28H44N4O13, 644.2905 Da; moieties hydroxamate, citrate; SMILES CCCCCCC/C=C/C(N(CCCNC(CC(C(O)=O)(O)CC(NCCC(N1C(CCC1(C(O)=O)O)=O)C(O)=O)=O)=O)O)=O; bioactivity: siderophore; structure evidence: NMR [doi:10.1002/cbic.201500147]; database ids npatlas:NPA032594
- baumannoferrin B: C28H46N4O13, 646.3061 Da; moieties hydroxamate, citrate; SMILES CCCCCCCCCC(N(CCCNC(CC(C(O)=O)(O)CC(NCCC(N1C(CCC1(C(O)=O)O)=O)C(O)=O)=O)=O)O)=O; bioactivity: siderophore; structure evidence: NMR [doi:10.1002/cbic.201500147]; database ids npatlas:NPA001975

Genes, in cluster order
- ABAYE1997 (CAM86875.1; 206 aa, - strand): putative acetyltransferase; putative siderophore biosynthesis protein. predicted role: biosynthetic, additional
- ABAYE1999 (CAM86876.1; 507 aa, - strand): conserved hypothetical protein; putative membrane protein
- ABAYE2000 (CAM86877.1; 97 aa, - strand): conserved hypothetical protein; putative membrane protein
- ABAYE2001 (CAM86878.1; 772 aa, - strand): putative ferric siderophore receptor protein. predicted role: transport
- ABAYE2002 (CAM86879.1; 204 aa, - strand): putative demethylmenaquinone methyltransferase. EC 2.1.-.-
- ABAYE2003 (CAM86880.1; 256 aa, - strand): conserved hypothetical protein
- ABAYE2004 (CAM86881.1; 636 aa, - strand): conserved hypothetical protein; putative siderophore biosynthesis protein. predicted role: biosynthetic; domains IucA_IucC
- ABAYE2005 (CAM86882.1; 613 aa, - strand): conserved hypothetical protein. predicted role: biosynthetic; domains IucA_IucC
- ABAYE2006 (CAM86883.1; 481 aa, - strand): putative multidrug resistance protein (MFS superfamily). predicted role: transport
- ABAYE2007 (CAM86884.1; 477 aa, - strand): putative lysine/ornithine N-monooxygenase. predicted role: biosynthetic, additional
- ABAYE2008 (CAM86885.1; 594 aa, - strand): putative siderophore biosynthesis protein. predicted role: biosynthetic; domains IucA_IucC

References: PMID 26235845, doi:10.1002/cbic.201500147